Organism: Anoxybacillus flavithermus WK1
Source: RegPrecise 3
Regulator type: RNA regulatory element
Size: 1 genes in 1 operons
Method: comparative genomics reconstruction; positions are relative to the first gene's start codon

Regulated operons:
- tyrS. Element: ATCGAGCGATGAGCG... at -244 (score 153.3). Genes: tyrS (Aflv_0464): Tyrosyl-tRNA synthetase (EC 6.1.1.1).

Regulon: T-box(Tyr) regulon
Biological process: Amino acid metabolism
Effector: Tyr-tRNA
Regulator family: RF00230
Regulog: T-box(Tyr) - Bacillales
